Caption: A model of how circadian biology and AD pathology might interact. Interactions between the central clock and other brain and peripheral clocks occur via the clock output pathway. Subsequent metabolic, behavioural and social cycles ensure the optimal functioning of the organism and might feedback to entrain the central clock, alongside nonvisual light input (which is the primary zeitgeber). Disrupted sleep and metabolic asynchrony might predispose an individual to AD pathology. This, in turn, might accentuate circadian deficits by damaging synaptic and other functions in the central clock mechanism and output pathway. ER stress, endoplasmic reticulum stress caused by protein misfolding and aggregation.
Paper: Central and peripheral circadian clocks and their role in Alzheimer's disease. Ruchi Chauhan, et al. Dis Model Mech. 2017 Oct 1;10(10):1187-1199. PMC5665458, F4
Pathway figure: A model of how circadian biology and AD pathology might interact
